Compound: Fumigaclavine B
KEGG compound C20437
Also called: 6,8-alpha-Dimethylergolin-9-beta-ol

[Properties]
* Formula: C16H20N2O
* Exact mass: 256.1576
* Mol weight: 256.34

[Reactions]
* Acetyl-CoA + Fumigaclavine B <=> CoA + Fumigaclavine A (R10200, EC 2.3.1.205)
* Festuclavine <=> Fumigaclavine B (R12093)

[Pathways]
* Indole alkaloid biosynthesis (map00901)
* Metabolic pathways (map01100)
* Biosynthesis of secondary metabolites (map01110)

[Modules]
* Fumigaclavine biosynthesis, chanoclavine-I aldehyde => fumigaclavine C (M00964)

[Classification]
* Secondary metabolites in pathway maps [br08011.html] > Biosynthetic pathways and modules of secondary metabolites

[Cross-references]
* CAS: 6879-93-2
* PubChem: 163312174
